PTGES
Organism: Homo sapiens

Complexes listed under this subunit:
- ProstaglandinE2_byPTGES: PTGES x3 [CellChatDB, CellPhoneDB, PDB; PDB:3dww]